Dehydroepiandrosterone sulfate as a scavenging antioxidant: the evidence from Caenorhabditis elegans’ nervous system under hypoxia
Role of dehydroepiandrosterone sulfate as a scavenging antioxidant: the evidence from Caenorhabditis elegans’ nervous system under hypoxia. Leonardo Hernandez, et al. Neural Regen Res. 2021 Aug;16(8):1537-1538. PMC8323701, F1

Proposed scheme for oxidative damage induced by chemical hypoxia, cell response, and effect of dehydroepiandrosterone sulfate on D-type GABAergic motor neurons in Caenorhabditis elegans.Due to low levels of oxygen, during chemical hypoxia, mitochondrial superoxide anion (O2–) is raised on account of an inefficient transfer of electrons to molecular oxygen in the final step of the electron transport chain. O2– is catalyzed to hydrogen peroxide (H2O2) by enzymes manganese or copper/zinc SOD. H2O2 molecules diffuse throughout mitochondrial and cell membranes, causing oxidative injury. However, through the oxidation of Fe2+, H2O2 favors HIF-1 stabilization and so, promoting cell integrity and viability. Furthermore, H2O2 could allow the DAF-16 translocation, activating the transcription of antioxidant proteins (SOD, CAT, HSP, etc.) and consequently improve oxidative stress resistance and survival by inhibiting the DAF-2 receptor extracellularly and insulin-like signaling pathway inside of the cell. Still, in H2O2accumulation, the noxious effects will prevail over good ones. In such a situation, DHEAS exerts antioxidant effects, mostly as a scavenger of external H2O2, reducing the oxidative injuries and response induced by DAF-16. Colored arrows depict inward and outward cell motion of transcription factors (blue) and H2O2 (red). Arrows indicate activations, blunt-ended lines, inhibitions, or in case of hypoxia, a decline in O2availability. CAT: Catalase; DHEAS: dehydroepiandrosterone sulfate; HSP: heat shock proteins; SOD: superoxide dismutase.

Candidate Caenorhabditis elegans genes, from OCR of the figure and alias matching: vhl-1, egl-9, age-1, daf-2, akt-2, akt-1, daf-16, pdk-1
Candidate Homo sapiens genes, from OCR of the figure and alias matching: AKT2, AKT1, PDK1, CAT
